Possible Homo sapiens genes, matched automatically to the figure's text: DES, MGA, SON, CORT, BED, SHE, MAG, ACE, CAT, CPO

Caption: (A,C) The glyoxylate cycle, β-oxidation, and (B,D) modified β-oxidation pathway [] are depicted in a simplified form. The expression profiles obtained by the RNA-Seq (A,B; ) and LC-MS/MS analyses (C,D; ) are shown. The three squares illustrate the gene expression changes on different hydroxyaromatic substrates compared to galactose as indicated in the legend in the upper left corner on panels (A) and (C). Only the genes whose transcription was overexpressed on at least one hydroxyaromatic substrate are shown. Note that not all enzymes listed in and Figs are shown on the scheme.
Paper: Transcriptome and proteome profiling reveals complex adaptations of Candida parapsilosis cells assimilating hydroxyaromatic carbon sources. Andrea Cillingová, et al. PLoS Genet. 2022 Mar;18(3):e1009815. PMC8929692, F4
Pathway figure: Major metabolic pathways upregulated in the cells utilizing 3-hydroxybenzoate, 4-hydroxybenzoate or hydroquinone as a sole carbon source
